Regulon: RocR regulon
Organism: Bacillus subtilis 168
Source: DBTBS 4.1
Positions: relative to the transcription start
NtrC/NifA transcriptional activator (cf. LevR). Sigma 54-dependent activators generally bind two inverted repeat sequences called UAS, which are located approx. 100bp upstream from the -12/-24 promoters. DNA bending is used for activation (AhrC may be involved). Inducible by ornithine or citrulline? At least upstream UAS1 is the target of RocR
Regulator gene: transcriptional regulator (NtrC/NifA family)
Factor type: NtrC/NifA
Consensus sequence: GCAAAATAATTTTGCA(T/C)T

Activated targets (2):
Operon rocABC
  - rocA, delta-1-pyrroline-5 carboxylate dehydrogenase: SigL promoter, site CCTCCGCAAAATAATTTTGCATTT at -217:-194, Ali NO, et al. (2003): FT DP; Calogero S, et al. (1994): DB; SigL promoter, site AAAACGCAAAATAAATTTGCGTTCAAGAT at -173:-145, Ali NO, et al. (2003): FT DP; Calogero S, et al. (1994): DB
Operon rocDEF
  - rocD, ornithine aminotransferase: SigL promoter, site TATGCAAAAGAATTTTGCACT at -130:-110, Gardan R, et al. (1995): DP RG HM; SigL promoter, site ATATCAGAATGTTTTTGCACC at -89:-69, Gardan R, et al. (1995): DP HM; rocG rocG SigL Positive 3880707..3880730 downstream of rocG CCTCCGCAAAATAATTTTGCATTT Belitsky BR & Sonenshein AL (1999): RG DP; Ali NO, et al. (2003): FT DP; rocG rocG SigL Positive 3880658..3880686 downstream of rocG AAAACGCAAAATAAATTTGCGTTCAAGAT Belitsky BR & Sonenshein AL (1999): RG DP; Ali NO, et al. (2003): FT DP

Repressed targets (1):
- rocR, transcriptional regulator (NtrC/NifA family): SigA promoter, site AGTGCAAAATTCTTTTGCATA at -50:-30, Gardan R, et al. (1995): DB PE RG
